Reaction: NAD+ + Pregnenolone <-> NADH + H+ + Progesterone (SABIO-RK)

Mus musculus: 3beta-hydroxy-Delta5-steroid dehydrogenase (EC 1.1.1.145), Hsd3b1 (P24815). Source: Enzyme characteristics of two distinct forms of mouse 3 beta-hydroxysteroid dehydrogenase/delta 5-delta 4-isomerase complementary deoxyribonucleic acids expressed in COS-1 cells (PMID 8477648).
  Pregnenolone + NAD+ => NADH + Progesterone + H+; recombinant; pH 7.4; Vmax 1.4e-08 ± 8.333e-10 mol s^-1 g^-1, Vmax/Km(Pregnenolone) 0.1833 l g^-1 s^-1, concentration(NAD+) 0.0005 M, Km(Pregnenolone) 7.6e-08 ± 1.9e-08 M
Mus musculus: 3beta-hydroxy-Delta5-steroid dehydrogenase (EC 1.1.1.145), Hsd3b3 (P26150). Source: Enzyme characteristics of two distinct forms of mouse 3 beta-hydroxysteroid dehydrogenase/delta 5-delta 4-isomerase complementary deoxyribonucleic acids expressed in COS-1 cells (PMID 8477648).
  NAD+ + Pregnenolone => H+ + Progesterone + NADH; recombinant; pH 7.4; Vmax/Km(Pregnenolone) 0.001 l g^-1 s^-1, Vmax 1e-09 ± 6.667e-11 mol s^-1 g^-1, concentration(NAD+) 0.0005 M, Km(Pregnenolone) 1.03e-06 ± 2e-07 M